gna13a (ZFIN:ZDB-GENE-030131-5024)
Organism: Danio rerio
Type: Gene Ontology causal activity model

Annotated activities:
- gna13a has cadherin binding [PMID 19307601]
- gna13a acts causally upstream of or within unidimensional cell growth [PMID 15928205]
- gna13a acts causally upstream of or within oligodendrocyte development [PMID 25607772]
- gna13a acts causally upstream of or within endocardial progenitor cell migration to the midline involved in heart field formation [PMID 27158029]
- gna13a acts causally upstream of or within stress fiber assembly [PMID 15928205]
- gna13a acts causally upstream of or within endoderm development [PMID 23318642]
- gna13a acts causally upstream of or within myelination of posterior lateral line nerve axons [PMID 29367382]
- gna13a acts causally upstream of or within regulation of actin cytoskeleton organization [PMID 19307601]
- gna13a acts causally upstream of or within negative regulation of cell-cell adhesion mediated by cadherin [PMID 19307601]
- gna13a acts causally upstream of or within Rho protein signal transduction [PMID 15928205]
- gna13a acts causally upstream of or within cell migration involved in heart development [PMID 23318642]
- gna13a acts causally upstream of or within cell migration involved in gastrulation [PMID 15928205]
- gna13a acts causally upstream of or within convergent extension [PMID 23318642]
- gna13a acts causally upstream of or within gastrulation with mouth forming second [PMID 15928205]
- gna13a acts causally upstream of or within epiboly involved in gastrulation with mouth forming second [PMID 19307601]